L-methionine biosynthesis via de novo pathway in Thiothrix nivea (strain ATCC 35100 / DSM 5205 / JP2)

Class: Amino-acid biosynthesis

Sub-pathway: O-succinyl-L-homoserine from L-homoserine
Step 1 of 1: Homoserine O-succinyltransferase, gene metAS, UniProt I3BN39, EC 2.3.1.46
  L-homoserine + succinyl-CoA = O-succinyl-L-homoserine + CoA [RHEA:22008] PMID:28581482
  Location: Cytoplasm
  Function: Transfers a succinyl group from succinyl-CoA to L-homoserine, forming succinyl-L-homoserine. In vitro, can also use glutaryl-CoA as acyl donor.
  Evidence for the pathway: by sequence model
